Organism: Homo sapiens

Regulation collected from pathway and interaction resources:
Signalling regulators without a cited paper, each acts on [this gene product]: AURKB [HPRD, PhosphoSite, iPTMnet]; CHEK1 [HPRD, PhosphoSite, iPTMnet, phosphoELM]; DAPK3, TBK1 [PhosphoSite]
SRF (Serum response factor) induces transcription of [this gene product] [TRRUST, DoRothEA confidence D; PMID 21670154]
hsa-miR-30a-3p targets the mRNA of [this gene product] [miRTarBase; PMID 33397440]
Phosphorylation at Ser15 by AURKB [HPRD, PhosphoSite]
Phosphorylation at Ser300 by AURKB [PhosphoSite]
Phosphorylation at Ser417 by TBK1 [PhosphoSite]
Phosphorylation at Ser466 by AURKB [HPRD, PhosphoSite]
Phosphorylation at Ser751 by AURKB [PhosphoSite]
Phosphorylation at Ser863 by DAPK3 [PhosphoSite]
Phosphorylation at Ser1225 by CHEK1 [HPRD, PhosphoSite, phosphoELM]
Phosphorylation at Ser1510 by CHEK1 [PhosphoSite]
Binding partners, no direction known: ACTN4 [KEGG, Wang]; AFDN [KEGG, Wang]; CFTR [HINT, SPIKE; PMID 17110338, 26618866, 29924966, 17145710]; UBAC2 [HPRD, SPIKE; PMID 16169070]; YWHAG [HINT, HPRD; PMID 15324660, 33961781, 35271311, 36931259]; YWHAZ [HINT, SPIKE; PMID 15161933, 35271311]

Intercellular roles and location: intracellular, transmembrane

Target: LMO7
Identifier: Q8WWI1
Protein name: LIM domain only protein 7